Organism: Bacteroides thetaiotaomicron (strain ATCC 29148 / DSM 2079 / JCM 5827 / CCUG 10774 / NCTC 10582 / VPI-5482 / E50)

Sub-pathway: N-formimidoyl-L-glutamate from L-histidine
Step 3 of 3: Imidazolonepropionase, gene hutI (BT_2692), UniProt Q8A4B1, EC 3.5.2.7
  4-imidazolone-5-propanoate + H2O = N-formimidoyl-L-glutamate [RHEA:23660]
  Cofactors: Zn(2+), Fe(3+)
  Location: Cytoplasm
  Evidence for the pathway: by sequence model

Pathway: L-histidine degradation into L-glutamate (amino-acid degradation) in Bacteroides thetaiotaomicron (strain ATCC 29148 / DSM 2079 / JCM 5827 / CCUG 10774 / NCTC 10582 / VPI-5482 / E50).
